MNXR96193: UDP-GlcNAc:betaGal beta-1,3-N-acetylglucosaminyltransferase 3, Golgi apparatus

Reaction: UDP + GM1alpha (homo sapiens) = UDP-alpha-D-galactose + GM2alpha (homo sapiens)
Not balanced or not checked.
Compounds:
- UDP (MNXM1102128; chebi:58223), C9H11N2O12P2, charge -3, SMILES O=C1C=CN([C@@H]2O[C@H](COP(=O)([O-])OP(=O)([O-])[O-])[C@@H](O)[C@H]2O)C(=O)N1
- GM1alpha (homo sapiens) (MNXM1104499; biggM:gm1a_hs), C56H95N3O31*, charge -1, SMILES [*]C(=O)N[C@@H](CO[C@@H]1O[C@H](CO)[C@@H](O[C@@H]2O[C@H](CO)[C@H](O[C@@H]3O[C@H](CO[C@]4(C(=O)[O-])C[C@H](O)[C@@H](NC(C)=O)[C@H]([C@H](O)[C@H](O)CO)O4)[C@H](O)[C@H](O[C@@H]4O[C@H](CO)[C@H](O)[C@H](O)[C@H]4O)[C@H]3NC(C)=O)[C@H](O)[C@H]2O)[C@H](O)[C@H]1O)[C@H](O)/C=C/CCCCCCCCCCCCC
- UDP-alpha-D-galactose (MNXM1104754; chebi:66914), C15H22N2O17P2, charge -2, SMILES O=C1C=CN([C@@H]2O[C@H](COP(=O)([O-])OP(=O)([O-])O[C@H]3O[C@H](CO)[C@H](O)[C@H](O)[C@H]3O)[C@@H](O)[C@H]2O)C(=O)N1
- GM2alpha (homo sapiens) (MNXM92362; biggM:gm2a_hs)

The same reaction in each source database:
- BiGG B3GNT37g (UDP-GlcNAc:betaGal beta-1,3-N-acetylglucosaminyltransferase 3, Golgi apparatus): H+ + GM1alpha (homo sapiens) + UDP C9H11N2O12P2 = UDPgalactose + GM2alpha (homo sapiens)
